Curated chemical-gene interactions, Comparative Toxicogenomics Database
Organism: Rattus norvegicus

The compound results in decreased activity of protein:
- Lipc (PMID 9721028)

Interactions in context:
- the compound promotes the reaction [Gentamicins results in increased expression of BAX protein] (PMID 19698708)
- the compound promotes the reaction [Gentamicins results in decreased expression of BCL2 protein] (PMID 19698708)
- the compound inhibits the reaction [3-Pyridinecarboxylic acid, 1,4-dihydro-2,6-dimethyl-5-nitro-4-(2-(trifluoromethyl)phenyl)-, Methyl ester results in increased expression of CALCA protein] (PMID 2470235)
- the compound results in decreased expression of and results in increased activity of LPL protein (PMID 9721028)

Effects on cell and tissue processes:
- the compound inhibits the reaction [Glyburide results in increased apoptotic process], in Pancreas, Cell Line, Tumor (PMID 10799313)
- the compound results in decreased cell population proliferation, in Aorta, Connective Tissue, Fibroblasts, Cells, Cultured (PMID 7541285)
- Enalapril inhibits the reaction [the compound results in increased glomerular filtration], in Kidney Glomerulus (PMID 8282322)
- the compound inhibits the reaction [Norepinephrine results in decreased glomerular filtration], in Kidney (PMID 2441189, 3826389)
- the compound results in increased glomerular filtration, in Kidney Glomerulus (PMID 8282322)
- the compound results in increased glomerular filtration, in Kidney (PMID 2441189)
- the compound results in decreased membrane lipid catabolic process, in Brain (PMID 9703206)
- Enalapril inhibits the reaction [the compound results in increased positive regulation of urine volume], in Urine (PMID 8282322)
- the compound results in increased positive regulation of urine volume, in Urine (PMID 2901472, 8282322)
- the compound analog inhibits the reaction [Hydrogen Peroxide results in increased reactive oxygen species metabolic process], in Myocytes, Cardiac (PMID 24844443)
- the compound analog promotes the reaction [Hydrogen Peroxide results in increased reactive oxygen species metabolic process], in Myocytes, Cardiac (PMID 24844443)
- [Enalapril co-treated with the compound] results in decreased regulation of blood pressure, in Blood Vessels (PMID 8282322)
- [Hydrochlorothiazide co-treated with the compound] results in decreased regulation of blood pressure, in Blood Vessels (PMID 17112411)
- [the compound co-treated with Cilazapril] results in decreased regulation of blood pressure, in Arteries (PMID 2468061)
- the compound inhibits the reaction [talipexole results in increased regulation of blood pressure], in Blood Vessels (PMID 2861275)
- the compound results in decreased regulation of blood pressure, in Blood Vessels (PMID 1689412, 1691398, 17112411)
- the compound results in decreased regulation of blood pressure, in Arteries (PMID 2468061)
- the compound results in increased regulation of heart rate, in Heart (PMID 1691398)
- the compound results in increased renal sodium excretion, in Urine (PMID 1691398, 2441191)
- the compound inhibits the reaction [Calcium results in increased vasoconstriction], in Aorta (PMID 1691398)
- the compound inhibits the reaction [cirazoline results in increased vasoconstriction], in Blood Vessels (PMID 2861275)
- the compound inhibits the reaction [[talipexole co-treated with Reserpine] results in increased vasoconstriction], in Blood Vessels (PMID 2861275)
- the compound results in increased vasodilation, in Blood Vessels (PMID 2468061)
- the compound results in increased vasodilation, in Kidney, Arteries (PMID 2441183)

Compound: Nitrendipine (MeSH D009568)
